MNXR192623: 3-sn-phosphatidate phosphohydrolase

Reaction: Ceramide (MNXM1105911) + phosphate (MNXM9) = an N-acylsphing-4-enine 1-phosphate (MNXM741442) + H2O (WATER)
Not balanced or not checked.
Compounds:
- Ceramide (MNXM1105911; seedM:cpd00167), C19H36NO3*, charge 0, SMILES [*]C(=O)N[C@@H](CO)[C@H](O)/C=C/CCCCCCCCCCCCC
- phosphate (MNXM9; chebi:43474), HO4P, charge -2, SMILES [H]OP(=O)([O-])[O-]
- an N-acylsphing-4-enine 1-phosphate (MNXM741442; chebi:57674), C19H35NO6P*, charge -2, SMILES [*]C(=O)N[C@@H](COP(=O)([O-])[O-])[C@H](O)/C=C/CCCCCCCCCCCCC
- H2O (WATER; mnx:WATER), H2O, charge 0, SMILES [H]O[H]
EC numbers: 3.1.3.-; 3.1.3.4 (phosphatidate phosphatase)

The same reaction in each source database:
- ModelSEED rxn04378 (3-sn-phosphatidate phosphohydrolase; R06522): H2O + Ceramide phosphate = Phosphate + Ceramide
